Relations of Homo sapiens NTF3 in Comparative Toxicogenomics Database, through Pathway Commons
This database curates links between chemicals and genes. Its gene-to-gene pairs are inferred by rule, often only because both genes are linked to the same chemical, so the cited papers may not show a direct effect.

NTF3 changes the state of AKT1 [PMID 1374684, 1381348, 2466336, 2833705, 7543144, 7624799 and 116 more]; CACNA1C [PMID 31676349]; CREB1 [PMID 31676349]; MAPK1 [PMID 31676349]; MAPK3 [PMID 31676349].
NTF3 controls expression of BAX [PMID 31676349]; DLG4 [PMID 16996685]; MAP2 [PMID 16996685]; NES [PMID 16996685]; NTRK3 [PMID 16996685, 31676349].
NTF3 has its expression controlled by IL10 [PMID 16173061].
NTF3 is affected by 5-aza-2'-deoxycytidine [PMID 23300844]; Aflatoxin B2 alpha [PMID 30157460]; Arsenic [PMID 24675094]; CGP 52608 [PMID 28238834]; Manganese; N-acetyl-L-cysteine [PMID 26138014]; aflatoxin B1 [PMID 27153756]; all-trans-retinoic acid [PMID 21934132]; benzo[a]pyrene [PMID 27901495, 30157460]; benzo[e]pyrene [PMID 30157460]; bis(2-chloroethyl) sulfide [PMID 16173061]; bisphenol A [PMID 29275510]; cadmium dichloride [PMID 26138014]; cisplatin [PMID 23300844]; hydrogen peroxide [PMID 20044591]; menadione [PMID 20044591]; methapyrilene [PMID 30157460]; paracetamol [PMID 22230336, 33387578]; perfluorooctanoic acid [PMID 36326898]; silicon dioxide [PMID 23806026]; sodium arsenite [PMID 28589171, 29301061]; trichostatin A [PMID 24935251, 26272509]; valproic acid [PMID 24383497, 24935251, 28001369].
NTF3 is in a complex with RORA.